EC 4.2.3.82: alpha-santalene synthase (BRENDA)
Reaction: (2E,6E)-farnesyl diphosphate = (+)-alpha-santalene + diphosphate
Class: Lyases > Carbon-oxygen lyases > Acting on phosphates
Synonyms: SaSSy, SspiSy, SSy, SuSSy, Tps2-1
MetaCyc pathways: santalene biosynthesis II

Protein:
- E3W202; Santalum album [Jones 2011, Hua 2018]
- E3W203; Santalum austrocaledonicum [Jones 2011]
- E3W204; Santalum spicatum [Jones 2011, Hua 2018]
- E5LLI1; Clausena lansium [Scalcinati 2012, Hua 2018]
- K7WTQ7; Santalum album [Rani 2013]

Natural substrates and products:
- Santalum album Ssy also accepts (2Z,6Z)-farnesyl diphosphate as substrate, producing a mixture of alpha-endo-bergamotene, alpha-santalene, (Z)-beta-farnesene, epi-beta-santalene, and beta-santalene. With substrate geranyl diphosphate, products are linalool, geraniol, and terpineol along with traces of alpha-pinene and camphene. The product profile resulting from incubations of SaSSy with (E,E)-FPP resembles the authentic essential oil of Santalum album more closely than that of the (Z,Z)-FPP incubations; Santalum album [Jones 2011]
- Santalum austrocaledonicum Ssy also accepts (2Z,6Z)-farnesyl diphosphate as substrate, producing a mixture of endo-alpha-bergamotene, alpha-santalene, (Z)-beta-farnesene, epi-beta-santalene, and beta-santalene. With substrate geranyl diphosphate, products are linalool, geraniol, and terpineol along with traces of alpha-pinene and camphene; Santalum austrocaledonicum [Jones 2011]
- Santalum spicatum Ssy also accepts (2Z,6Z)-farnesyl diphosphate as substrate, producing a mixture of endo-alpha-bergamotene, alpha-santalene, (Z)-beta-farnesene, epi-beta-santalene, and beta-santalene. With substrate geranyl diphosphate, products are linalool, geraniol, and terpineol along with traces of alpha-pinene and camphene; Santalum spicatum [Jones 2011]
- the enzyme produces (+)-alpha-santalene, (-)-beta-santalene, and (-)-exo-alpha-bergamotene, and traces of (-)-epi-beta-santalene from (2E,6E)-farnesyl diphosphate; Santalum spicatum [Hua 2018]
- the enzyme produces high amonuts of (+)-alpha-santalene from (2E,6E)-farnesyl diphosphate, and traces of (-)-exo-alpha-bergamotene; Clausena lansium [Hua 2018]
- the enzyme produces high amounts of (+)-alpha-santalene and (-)-beta-santalene, also (-)-exo-alpha-bergamotene, and low amounts of (-)-epi-beta-santalene from (2E,6E)-farnesyl diphosphate; Santalum album [Hua 2018]
- (2E,6E)-farnesyl diphosphate -> (+)-alpha-santalene + diphosphate; Santalum album, Santalum austrocaledonicum, Santalum spicatum, Clausena lansium [Jones 2011, Hua 2018]
- (2E,6E)-farnesyl diphosphate -> alpha-santalene + diphosphate (product: products are alpha-santalene, beta-, and epi-beta-santalene, alpha-exo-bergamotene, as well as traces of alpha- and beta-farnesene); Santalum austrocaledonicum, Santalum spicatum [Jones 2011]
- (2E,6E)-farnesyl diphosphate -> alpha-santalene + diphosphate (product: products are alpha-santalene, beta-, and epi-beta-santalene, exo-alpha-bergamotene, as well as traces of alpha- and beta-farnesene); Santalum album [Jones 2011]

Substrates and products:
- Santalum album Ssy also accepts (2Z,6Z)-farnesyl diphosphate as substrate, producing a mixture of alpha-endo-bergamotene, alpha-santalene, (Z)-beta-farnesene, epi-beta-santalene, and beta-santalene. With substrate geranyl diphosphate, products are linalool, geraniol, and terpineol along with traces of alpha-pinene and camphene; Santalum album [Jones 2011]
- the enzyme produces high amonuts of (+)-alpha-santalene and (-)-exo-alpha-bergamotene, also (-)-beta-santalene, and traces of (-)-epi-beta-santalene from (2E,6E)-farnesyl diphosphate. The enzyme assay is coupled to the inorganic diphosphatase (IPP1) from Saccharomyces cerevisiae. Compound identification and quantification by GC-MS and NMR analysis; Santalum spicatum [Hua 2018]
- the enzyme produces high amonuts of alpha-santalene from (2E,6E)-farnesyl diphosphate, and traces of (-)-exo-alpha-bergamotene. The enzyme assay is coupled to the inorganic diphosphatase (IPP1) from Saccharomyces cerevisiae. Compound identification and quantification by GC-MS and NMR analysis; Clausena lansium [Hua 2018]
- the enzyme produces high amounts of (+)-alpha-santalene and (-)-beta-santalene, also (-)-exo-alpha-bergamotene, and low amounts of (-)-epi-beta-santalene from (2E,6E)-farnesyl diphosphate. The enzyme assay is coupled to the inorganic diphosphatase (IPP1) from Saccharomyces cerevisiae. Compound identification and quantification by GC-MS and NMR analysis; Santalum album [Hua 2018]
- (2E,6E)-farnesyl diphosphate -> (+)-alpha-santalene + diphosphate (when incubated in the presence of 10 mM Mg2+ the enzyme converts (2E,6E)-farnesyl diphosphate into alpha-santalene, beta-santalene and epi-beta-santalene,alpha-exo-bergamotene, as well as traces of alpha-farnesene and beta-farnesene. Incubations with Mn2+ yields mainly alpha-exo-bergamotene); Santalum album, Santalum austrocaledonicum, Santalum spicatum [Jones 2011]
- (2E,6E)-farnesyl diphosphate -> (+)-alpha-santalene + diphosphate (when incubated in the presence of 10 mM Mg2+ the enzyme converts (2Z,6Z)-farnesyl diphosphate into alpha-endo-bergamotene, alpha-santalene, (Z)-beta-farnesene, epi-beta-santalene and beta-santalene); Santalum album [Jones 2011]
- (2E,6E)-farnesyl diphosphate -> alpha-santalene + diphosphate (product: synthesis of a mixture of sesquiterpenes namely alpha-santalene, beta-santalene, epi-beta-santalene and alpha-bergamotene); Santalum album [Rani 2013]
- 2 (2E,6E)-farnesyl diphosphate -> (+)-alpha-santalene + trans-alpha-bergamotene + 2 diphosphate (product: amounts of the sesquiterpenes alpha-santalene and trans-alpha-bergamotene produced are,respectively,1.45 and0.177 mg/l); Clausena lansium [Scalcinati 2012]

Metals and ions:
- Mg2+ (required); Santalum album, Santalum austrocaledonicum, Santalum spicatum [Jones 2011]
- Mg2+ (required for activity); Santalum album, Santalum spicatum, Clausena lansium [Hua 2018]
- Mg2+ (when incubated in the presence of 10 mM Mg2+ the enzyme converts (E,E)-farnesyl diphosphate into alpha-santalene, beta-santalene and epi-beta-santalene,alpha-exo-bergamotene, as well as traces of alpha-farnesene and beta-farnesene. Incubations with Mn2+ yields mainly alpha-exo-bergamotene); Santalum album, Santalum austrocaledonicum, Santalum spicatum [Jones 2011]
- Mn2+ (incubation in presence of Mn2+ yields mainly alpha-exo-bergamotene); Santalum austrocaledonicum [Jones 2011]
- Mn2+ (incubation in presence of Mn2+ yields mainly exo-alpha-bergamotene); Santalum spicatum [Jones 2011]
- Mn2+ (when incubated in the presence of 10 mM Mg2+ the enzyme converts (E,E)-farnesyl diphosphate into alpha-santalene, beta-santalene and epi-beta-santalene,alpha-exo-bergamotene, as well as traces of alpha-farnesene and beta-farnesene. Incubations with Mn2+ yields mainly alpha-exo-bergamotene); Santalum album, Santalum austrocaledonicum, Santalum spicatum [Jones 2011]

KM:
- Michaelis-Menten kinetic analysis, overview. Kinetics are measured by IPP1 coupled colorimetric assay; Santalum album, Santalum spicatum, Clausena lansium [Hua 2018]
- 0.0014 mM for (2E,6E)-farnesyl diphosphate (30°C, pH 8.0); Santalum album, Santalum austrocaledonicum, Santalum spicatum [Jones 2011]
- 0.0014 mM for (2E,6E)-farnesyl diphosphate (pH 7.4, 25°C); Santalum album, Santalum austrocaledonicum, Santalum spicatum [Jones 2011]
- 0.0015 mM for (2E,6E)-farnesyl diphosphate (recombinant His-tagged enzyme, pH 7.4, 37°C); Clausena lansium [Hua 2018]
- 0.002 mM for (2E,6E)-farnesyl diphosphate (recombinant His-tagged enzyme, pH 7.4, 37°C); Santalum spicatum [Hua 2018]
- 0.0027 mM for (2E,6E)-farnesyl diphosphate (recombinant His-tagged enzyme, pH 7.4, 37°C); Santalum album [Hua 2018]

kcat:
- 0.073 s-1 for (2E,6E)-farnesyl diphosphate (recombinant His-tagged enzyme, pH 7.4, 37°C); Santalum album [Hua 2018]
- 0.075 s-1 for (2E,6E)-farnesyl diphosphate (recombinant His-tagged enzyme, pH 7.4, 37°C); Clausena lansium [Hua 2018]
- 0.107 s-1 for (2E,6E)-farnesyl diphosphate (recombinant His-tagged enzyme, pH 7.4, 37°C); Santalum spicatum [Hua 2018]
- 0.34 s-1 for (2E,6E)-farnesyl diphosphate (30°C, pH 8.0); Santalum album [Jones 2011]
- 0.34 s-1 for (2E,6E)-farnesyl diphosphate (pH 7.4, 25°C); Santalum album [Jones 2011]
- 0.91 s-1 for (2E,6E)-farnesyl diphosphate (30°C, pH 8.0); Santalum austrocaledonicum [Jones 2011]
- 0.91 s-1 for (2E,6E)-farnesyl diphosphate (pH 7.4, 25°C); Santalum austrocaledonicum [Jones 2011]
- 2.6 s-1 for (2E,6E)-farnesyl diphosphate (30°C, pH 8.0); Santalum spicatum [Jones 2011]
- 2.6 s-1 for (2E,6E)-farnesyl diphosphate (pH 7.4, 25°C); Santalum spicatum [Jones 2011]

kcat/KM:
- 1857 mM-1 s-1 for (2E,6E)-farnesyl diphosphate (pH 7.4, 25°C); Santalum spicatum [Jones 2011]
- 242.9 mM-1 s-1 for (2E,6E)-farnesyl diphosphate (pH 7.4, 25°C); Santalum album [Jones 2011]
- 27.04 mM-1 s-1 for (2E,6E)-farnesyl diphosphate (recombinant His-tagged enzyme, pH 7.4, 37°C); Santalum album [Hua 2018]
- 50 mM-1 s-1 for (2E,6E)-farnesyl diphosphate (recombinant His-tagged enzyme, pH 7.4, 37°C); Clausena lansium [Hua 2018]
- 53.3 mM-1 s-1 for (2E,6E)-farnesyl diphosphate (recombinant His-tagged enzyme, pH 7.4, 37°C); Santalum spicatum [Hua 2018]
- 650 mM-1 s-1 for (2E,6E)-farnesyl diphosphate (pH 7.4, 25°C); Santalum austrocaledonicum [Jones 2011]

Specific activity:
- 0.067 µmol/min/mg (purified recombinant His-tagged enzyme, pH 7.4, 37°C); Santalum album [Hua 2018]
- 0.069 µmol/min/mg (purified recombinant enzyme, substrate (2E,6E)-farnesyl diphosphate, pH 7.4, 37°C); Santalum spicatum [Hua 2018]

Function:
- physiological function (the enzyme is involved in sandalwood oil biosynthesis); Santalum album, Santalum spicatum [Hua 2018]

Source tissue:
- fruit; Clausena lansium [Hua 2018]
- leaf (verly low expression); Santalum album [Rani 2013]
- wood (expression in mature outer and transition zone is higher by 10% as compared to immature wood sample); Santalum album [Rani 2013]
- xylem; Santalum album, Santalum austrocaledonicum, Santalum spicatum [Jones 2011]

Subunits:
- x * 65100, calculated, x * 66000, SDS-PAGE; Santalum album [Rani 2013]
- x * 65163, calculated from sequence; Santalum album [Jones 2011]
- x * 65268, calculated from sequence; Santalum austrocaledonicum [Jones 2011]
- x * 65407, calculated from sequence; Santalum spicatum [Jones 2011]
- x * 66000, SDS-PAGE of recombinant His-tagged protein; Santalum album [Jones 2011]
- monomer; Santalum spicatum [Hua 2018]

Molecular weight:
- 65100 Da (x * 65100, calculated, x * 66000, SDS-PAGE); Santalum album [Rani 2013]
- 65163 Da (x * 65163, calculated from sequence); Santalum album [Jones 2011]
- 65268 Da (x * 65268, calculated from sequence); Santalum austrocaledonicum [Jones 2011]
- 65407 Da (x * 65407, calculated from sequence); Santalum spicatum [Jones 2011]
- 66000 Da; Santalum album [Jones 2011]
- 66000 Da (x * 65100, calculated, x * 66000, SDS-PAGE); Santalum album [Rani 2013]

pH optimum:
- 7.4 (assay at); Santalum album, Santalum austrocaledonicum, Santalum spicatum, Clausena lansium [Jones 2011, Hua 2018]

Temperature optimum:
- 25 °C (assay at); Santalum album, Santalum austrocaledonicum, Santalum spicatum [Jones 2011]
- 37 °C (assay at); Santalum album, Santalum spicatum, Clausena lansium [Hua 2018]

pI:
- 5.6 (calculated); Santalum album [Rani 2013]

Cloning:
- DNA and amino acid sequence determination and analysis, recombinant expression of His-tagged enzyme in Escherichia coli strain BL21(DE3); Santalum album, Santalum spicatum, Clausena lansium [Hua 2018]
- expression in Escherichia coli; Santalum album, Santalum austrocaledonicum, Santalum spicatum [Jones 2011, Rani 2013]
- heterologous expression of a His6-tagged protein in Escherichia coli; Santalum album, Santalum austrocaledonicum, Santalum spicatum [Jones 2011]

Purification:
- recombinant His-tagged enzyme from Escherichia coli strain BL21(DE3) by streptomycin sulfate and ammonium sulfate fractionation, desalting gel filtration, and anion exchange chromatography, followed by another step of ammonium sulfate fractionation and desalting gel filtration to near homogeneity; Clausena lansium [Hua 2018]
- recombinant His-tagged enzyme from Escherichia coli strain BL21(DE3) ickel affinity chromatography, dialysis, and ultrafiltration to near homogeneity; Santalum album [Hua 2018]
- recombinant His-tagged enzyme from Escherichia coli strain BL21(DE3) ickel affinity chromatography, dialysis, anion exchange chromatography, and gel filtration to near homogeneity; Santalum spicatum [Hua 2018]

Application:
- synthesis (construction of a Saccharomyces cerevisiae strain capable of producing high levels of alpha-santalene through a rationally designed metabolic engineering approach.Optimal sesquiterpene production is obtained by modulating the expression of one of the keymetabolic steps of the mevalonate pathway, squalene synthase Erg9. Further optimization yields a final titer of 92 mg/l of alpha-santalene); Clausena lansium [Scalcinati 2012]

Names used:
- SanSyn; Clausena lansium [Hua 2018]
- santalene synthase; Santalum album, Santalum spicatum, Clausena lansium [Hua 2018]
- SaSSy; Santalum album [Jones 2011, Hua 2018]
- SspiSy; Santalum spicatum [Jones 2011, Hua 2018]
- SSy; Santalum album, Santalum austrocaledonicum, Santalum spicatum [Jones 2011]
- SuSSy; Santalum austrocaledonicum [Jones 2011]
- Tps2-1; Clausena lansium [Scalcinati 2012]

References:
[Jones 2011] Jones, C.G.; Moniodis, J.; Zulak, K.G.; Scaffidi, A.; Plummer, J.A.; Ghisalberti, E.L.; Barbour, E.L.; Bohlmann, J. Sandalwood fragrance biosynthesis involves sesquiterpene synthases of both the terpene synthase (TPS)-a and TPS-b subfamilies, including santalene synthases (2011), J. Biol. Chem., 286, 17445-17454.
[Rani 2013] Rani, A.; Ravikumar, P.; Reddy, M.D.; Kush, A. Molecular regulation of santalol biosynthesis in Santalum album L. (2013), Gene, 527, 642-648.
[Scalcinati 2012] Scalcinati, G.; Knuf, C.; Partow, S.; Chen, Y.; Maury, J.; Schalk, M.; Daviet, L.; Nielsen, J.; Siewers, V. Dynamic control of gene expression in Saccharomyces cerevisiae engineered for the production of plant sesquitepene alpha-santalene in a fed-batch mode (2012), Metab. Eng., 14, 91-103.
[Hua 2018] Hua, G.; Hu, Y.; Yang, C.; Liu, D.; Mao, Z.; Zhang, L.; Zhang, Y. Characterization of santalene synthases using an inorganic pyrophosphatase coupled colorimetric assay (2018), Anal. Biochem., 547, 26-36 .